GPAA1 (Homo sapiens): relations recorded in Recon X
These relations were computed from reaction records, so a cited paper may support only one of the underlying steps.

GPAA1 catalyses a step that follows the step catalysed by PIGF [PMID 8463218, 9356492, 9468317, 10727241, 10781593, 11483512 and 3 more]; PIGG [PMID 9356492, 9468317, 10727241, 11483512, 12802054, 15208306 and 1 more]; PIGO [PMID 8463218, 9356492, 9468317, 10727241, 10781593, 11483512 and 3 more]; PIGZ [PMID 9356492, 9468317, 10727241, 11483512, 12802054, 15208306].
GPAA1 catalyses a step that precedes the step catalysed by PGAP1 [PMID 9356492, 9468317, 10727241, 11483512, 12802054, 14734546 and 1 more].
GPAA1 is in a complex with PIGK [PMID 12802054, 14660601, 14681455, 32156170]; PIGS [PMID 12802054, 14660601, 14681455, 32156170]; PIGT [PMID 12802054, 14660601, 14681455, 32156170]; PIGU [PMID 12802054, 14660601, 14681455, 32156170].